TOMM5: pathway-derived functional interactions
Reactome functional interaction network. Organism: Homo sapiens.

TOMM5 acts on [catalysis, same complex] TOMM40.
TOMM5 acts on [catalysis] PINK1.
TOMM5 is functionally linked, without direction, to [same complex] TOMM20, TOMM22, TOMM6, TOMM7, TOMM70.